Organism: Homo sapiens
Source: DisGeNet, disease

Members (30):
- ATXN2, C9orf72, CAMK1G, CD40LG, CFAP410, CHMP2B, DBR1, DPP6, GFAP, GSR, GSTP1, MOBP, NEK1, OPTN, PARK7, PLA2G4A, PON1, PTGS2, SCFD1, SIGMAR1, SLC1A2, SLC6A1, SOD1, SOD2, SQSTM1, TARDBP, TNFRSF21, TP53, TRPM7, UNC13A

Category: Amyotrophic Lateral Sclerosis, Guam Form